Candidate Homo sapiens genes, from OCR of the figure and alias matching: MSC, S1PR1, TXNIP, SOX6

Caption: Partial anti-inflammatory properties of exosomes after MI or IR. Note: Exosomes produced by M2 macrophages (M2-exo) carrying miR-148a down-regulate thioredoxin-interaction protein (TXNIP) to reduce MI or I/R damage. In addition, M2-exo can carry miR-1271-5P to negatively regulate SOX6 expression and inhibit myocardial apoptosis. Mesenchymal stem cells derived exosomes (MSCs-exo) promote M2 polarization of macrophages and improve myocardial injury after myocardial infarction by activating the S1P/SK1/S1PR1 signaling pathway. Exosomes from Ang II-treated atrial myocytes promote the polarization of M2 macrophages by delivering miR-23a. In contrast, M1-Exo overexpressed inflammatory miR-155, aggravating the myocardial injury.
Paper: Exosomes as a Cell-free Therapy for Myocardial Injury Following Acute Myocardial Infarction or Ischemic Reperfusion. Ziyu An, et al. Aging Dis. 2022 Dec 1;13(6):1770-1786. PMC9662265, F1
Pathway figure: Exosomes as a Cell-free Therapy for Myocardial Injury Following Acute Myocardial Infarction or Ischemic Reperfusion
